MNXR160374: Transport of 2-Linoleoylglycerophosphocholine

Reaction: H(+) [side 1] + ADP [side 1] + 2-Linoleoylglycerophosphocholine [side 2] + phosphate [side 1] = ATP [side 1] + 2-Linoleoylglycerophosphocholine [side 1] + H2O [side 1]
Mass and charge balanced. Transport between compartments.
Compounds:
- H(+) (MNXM1; mnx:PROTON), H, charge 1, SMILES [H+]
- ADP (MNXM40333; chebi:456216), C10H12N5O10P2, charge -3, SMILES NC1=NC=NC2=C1N=CN2[C@@H]1O[C@H](COP(=O)([O-])OP(=O)([O-])[O-])[C@@H](O)[C@H]1O
- 2-Linoleoylglycerophosphocholine (MNXM744807; biggM:pchol2linl_hs), C27H53NO7P, charge 1, SMILES CCCCCCC=CC/C=C\CCCCCCCC(=O)OC(CO)COP(=O)(O)OCC[N+](C)(C)C
- phosphate (MNXM9; chebi:43474), HO4P, charge -2, SMILES [H]OP(=O)([O-])[O-]
- ATP (MNXM3; chebi:30616), C10H12N5O13P3, charge -4, SMILES NC1=NC=NC2=C1N=CN2[C@@H]1O[C@H](COP(=O)([O-])OP(=O)([O-])OP(=O)([O-])[O-])[C@@H](O)[C@H]1O
- H2O (WATER; mnx:WATER), H2O, charge 0, SMILES [H]O[H]

The same reaction in each source database:
- BiGG PCHOL2LINL_HSABCt (Transport of 2-Linoleoylglycerophosphocholine): ADP C10H12N5O10P2 [cytosol] + H+ [cytosol] + Phosphate [cytosol] + 2-Linoleoylglycerophosphocholine [extracellular] = ATP C10H12N5O13P3 [cytosol] + H2O H2O [cytosol] + 2-Linoleoylglycerophosphocholine [cytosol]
